# glutaredoxin 3
KEGG ortholog K03676
Symbol: grxC, GLRX, GLRX2

[Functional classification]
- KEGG Orthology (KO) > Brite Hierarchies > Protein families: genetic information processing > Chaperones and folding catalysts
- Chaperones and folding catalysts > Protein folding catalysts > Protein disulfide isomerase

[Genes in model organisms]
- Homo sapiens (human): GLRX, GLRX2
- Mus musculus (house mouse): Glrx2, Glrx
- Drosophila melanogaster (fruit fly): Grx1, Grx1t
- Caenorhabditis elegans (nematode): glrx-22, F10D7.3, glrx-10, glrx-21
- Saccharomyces cerevisiae (budding yeast): GRX1, GRX2, GRX8
- Arabidopsis thaliana (thale cress): AT1G03020, AT1G06830, AT1G77370, AT3G62930, AT3G62950, AT4G15660, AT4G15670, AT4G15680, AT4G15690, AT4G15700, GrxC5, AT5G11930, AT5G18600, AT5G20500, GRXC2, GRXC1
- Escherichia coli K-12 MG1655: grxC
- Rattus norvegicus (rat): Glrx2, 134484265, 134484330, Glrx
- Danio rerio (zebrafish): glrx2, glrx
- Schizosaccharomyces pombe (fission yeast): grx2, grx1
- Oryza sativa japonica (Japanese rice): 107275706, 107276177, GRXC1, GRXC2, GRXC3, GRXC4, GRXS6, GRXC5, gRASC8, GRXC8, GRXC10, GRXC14, GRXC15, GRXS10, GRXC11
- Pseudomonas aeruginosa PAO1: grx
- Synechocystis sp. PCC 6803: grxC

[Cross-references]
- COG: COG0695

[References]
- Lillig CH et al. Short interfering RNA-mediated silencing of glutaredoxin 2 increases the sensitivity of HeLa cells toward doxorubicin and phenylarsine oxide. Proc Natl Acad Sci U S A 101:13227-32 (2004) doi:10.1073/pnas.0401896101
- Enoksson M et al. Overexpression of glutaredoxin 2 attenuates apoptosis by preventing cytochrome c release. Biochem Biophys Res Commun 327:774-9 (2005) doi:10.1016/j.bbrc.2004.12.067
